Regulon: L13_leader regulon
Species: Streptococcus sanguinis SK36
Database: RegPrecise 3
Biological process: Ribosome biogenesis
Regulator family: RF00555
Regulog: L13_leader - Streptococcaceae
Regulator type: RNA regulatory element
Size: 2 genes in 1 operons
Method: comparative genomics reconstruction; positions are relative to the first gene's start codon

Regulated operons:
- rplM-rpsI. Element: CGGTATTGTTTACCC... at -101 (score 55.8). Genes: rplM (SSA_2034): LSU ribosomal protein L13p (L13Ae); rpsI (SSA_2033): SSU ribosomal protein S9p (S16e).
